Candidate Homo sapiens genes, from OCR of the figure and alias matching: AIMP2, TGFB1, TGFB2, TGFB3, MAPK1, MAPK3, MAPK11, MAPK12, MAPK13, MAPK14, MAPK8, MAPK9, MAPK10, CRK, GRAP2, AHSA1, POLDIP2, IL6

Caption: Piezo1-induced autocrine, paracrine, and paratensile effectors in activated fibroblasts. Increased Piezo1 activity can activate the p38 MAPK pathway with enhanced IL-6 secretion. IL-6 acts as a paracrine effector on cardiomyocytes, as well as an autocrine effector for fibroblasts and myofibroblasts themselves. Calcium-stimulated ECM synthesis culminates in the activation of new fibroblasts through a paratensile manner. However, Piezo1-stimulated TGF-β activation enhances ECM synthesis and acts not only as an autocrine effector but also as an indirect paratensile one. Created with Biorender.com (accessed on 15 June 2022).
Paper: Piezo1 Channel as a Potential Target for Hindering Cardiac Fibrotic Remodeling. Nicoletta Braidotti, et al. Int J Mol Sci. 2022 Aug;23(15):8065. PMC9330509, F3
Pathway figure: Piezo1 Channel as a Potential Target for Hindering Cardiac Fibrotic Remodeling
